Sstr2 (somatostatin receptor 2)
Mus musculus, PhosphoSitePlus regulatory sites

Protein type: GPCR, family 1; Membrane protein, integral; Membrane protein, multi-pass; Receptor, GPCR
UniProt: P30875

Modified sites with a known effect (2):
- Y228 phosphorylation: LTIICLCyLFIIIKV | domain 7tm_1; TM | function: molecular association, regulation | protein binding: SHP-2 (induced) | PMID 12972574
- Y312 phosphorylation: SCANPILyAFLSDNF | domain 7tm_1 | function: molecular association, regulation | protein binding: SHP-2 (induced) | PMID 12972574
